AVPR1B: pathway-derived functional interactions
Reactome functional interaction network. Organism: Homo sapiens.

- AVPR1B is acted on by [catalysis, shared input] CYSLTR1, CYSLTR2.
- AVPR1B is functionally linked, without direction, to [same complex, shared input] AVP, GNA11, GNA14, GNA15, GNAQ, GNB1, GNG2.